Reaction: an L-alpha-amino acid (MNXM381) + glutathione (MNXM490899) = L-cysteinylglycine (MNXM683) + an alpha-(gamma-L-glutamyl)-L-amino acid (MNXM730664)
Not balanced or not checked.
Compounds:
- an L-alpha-amino acid (MNXM381; chebi:59869), C2H4NO2*, charge 0, SMILES [*][C@H]([NH3+])C(=O)[O-]
- glutathione (MNXM490899; chebi:57925), C10H16N3O6S, charge -1, SMILES [NH3+][C@@H](CCC(=O)N[C@@H](CS)C(=O)NCC(=O)[O-])C(=O)[O-]
- L-cysteinylglycine (MNXM683; chebi:61694), C5H10N2O3S, charge 0, SMILES [NH3+][C@@H](CS)C(=O)NCC(=O)[O-]
- an alpha-(gamma-L-glutamyl)-L-amino acid (MNXM730664; chebi:71304), C7H10N2O5*, charge -1, SMILES [*][C@H](NC(=O)CC[C@H]([NH3+])C(=O)[O-])C(=O)[O-]

The same reaction in each source database:
- KEGG: Glutathione + L-Amino acid <=> Cys-Gly + (5-L-Glutamyl)-L-amino acid

Names: glutathione:L-amino-acid 5-glutamyltransferase; gamma-glutamyltransferase
EC numbers: 2.3.2.2 (gamma-glutamyltransferase)
Source identifiers: KEGG R01262
MetaNetX MNXR147200
